A KEGG ortholog group

Reactions catalysed
- Taxa-4(20),11(12)-dien-5alpha-ol + [Reduced NADPH---hemoprotein reductase] + Oxygen <=> Taxa-4(20),11(12)-dien-5alpha,13alpha-diol + [Oxidized NADPH---hemoprotein reductase] + H2O (R06308)

The ortholog described above: taxane 13alpha-hydroxylase
KEGG ortholog K12922
Symbol: CYP725A2
EC: 1.14.14.106
